Bacterial chemotaxis (ec02030)

Organism: Escherichia coli K-12 MG1655
Source: ECMDB

Proteins:
Flagellar motor switch protein FliG (fliG, b1939, P0ABZ1); Flagellar motor switch protein FliM (fliM, b1945, P06974); Flagellar motor switch protein FliN (fliN, b1946, P15070); Motility protein B (motB, b1889, P0AF06); Protein phosphatase CheZ (cheZ, b1881, P0A9H9)

Metabolites:
Alpha-D-Galactose; D-Galactose; D-Maltose; L-Aspartic acid; Ribose